L-methionine biosynthesis via salvage pathway in Escherichia coli O127:H6 (strain E2348/69 / EPEC)

Class: Amino-acid biosynthesis

Sub-pathway: S-methyl-5-thio-alpha-D-ribose 1-phosphate from S-methyl-5'-thioadenosine (hydrolase route)
Step 1 of 2: 5'-methylthioadenosine/S-adenosylhomocysteine nucleosidase, gene mtnN (E2348C_0166), UniProt B7UIK6, EC 3.2.2.9
  S-adenosyl-L-homocysteine + H2O = S-(5-deoxy-D-ribos-5-yl)-L-homocysteine + adenine [RHEA:17805]
  S-methyl-5'-thioadenosine + H2O = 5-(methylsulfanyl)-D-ribose + adenine [RHEA:13617]
  5'-deoxyadenosine + H2O => 5-deoxy-D-ribose + adenine [RHEA:29859]
  Function: Catalyzes the irreversible cleavage of the glycosidic bond in both 5'-methylthioadenosine (MTA) and S-adenosylhomocysteine (SAH/AdoHcy) to adenine and the corresponding thioribose, 5'-methylthioribose and S-ribosylhomocysteine, respectively. Also cleaves 5'-deoxyadenosine, a toxic by-product of radical S-adenosylmethionine (SAM) enzymes, into 5-deoxyribose and adenine. Thus, is required for in vivo function of the radical SAM enzymes biotin synthase and lipoic acid synthase, that are inhibited by 5'-deoxyadenosine accumulation.
  Evidence for the pathway: by sequence model
